EP/NE-ADRB-cAMP signaling pathway
KEGG network element N01345, Homo sapiens
Type: Reference

Definition
(EP,NE) -> ADRB2 -> GNAS -> ADCY -> cAMP -> PKA -> PLN

Steps
Step 1: (EP,NE) (L-Adrenaline, L-Noradrenaline) activates ADRB2.
Step 2: ADRB2 activates GNAS.
Step 3: GNAS activates ADCY (ADCY1, ADCY2, ADCY3, ADCY4, ADCY5, ADCY6, ADCY7, ADCY8, ADCY9).
Step 4: ADCY leads to cAMP (3', 5'-Cyclic AMP).
Step 5: cAMP activates PKA (PRKACA+PRKACB+PRKACG).
Step 6: PKA activates PLN.

Metabolites
  L-Adrenaline (C00788)
  L-Noradrenaline (C00547)
  3',5'-Cyclic AMP (C00575)

Genes
  ADRB2; adrenoceptor beta 2 (GeneID 154)
  GNAS; GNAS complex locus (GeneID 2778)
  ADCY1; adenylate cyclase 1 (GeneID 107)
  ADCY2; adenylate cyclase 2 (GeneID 108)
  ADCY3; adenylate cyclase 3 (GeneID 109)
  ADCY4; adenylate cyclase 4 (GeneID 196883)
  ADCY5; adenylate cyclase 5 (GeneID 111)
  ADCY6; adenylate cyclase 6 (GeneID 112)
  ADCY7; adenylate cyclase 7 (GeneID 113)
  ADCY8; adenylate cyclase 8 (GeneID 114)
  ADCY9; adenylate cyclase 9 (GeneID 115)
  PRKACA; protein kinase cAMP-activated catalytic subunit alpha (GeneID 5566)
  PRKACB; protein kinase cAMP-activated catalytic subunit beta (GeneID 5567)
  PRKACG; protein kinase cAMP-activated catalytic subunit gamma (GeneID 5568)
  PLN; phospholamban (GeneID 5350)

Network maps
  cAMP signaling (cancer) (nt06234)

Pathways
  Adrenergic signaling in cardiomyocytes (hsa04261)

References
  Wallukat G. The beta-adrenergic receptors. Herz 27:683-90 (2002) doi:10.1007/s00059-002-2434-z
  Lohse MJ et al. What is the role of beta-adrenergic signaling in heart failure? Circ Res 93:896-906 (2003) doi:10.1161/01.RES.0000102042.83024.CA
  Spadari RC et al. Role of Beta-adrenergic Receptors and Sirtuin Signaling in the Heart During Aging, Heart Failure, and Adaptation to Stress. Cell Mol Neurobiol 38:109-120 (2018) doi:10.1007/s10571-017-0557-2
